ER protein quality control capacity in metazoans is monitored by the three branches of the unfolded protein response
Revealing Functional Insights into ER Proteostasis through Proteomics and Interactomics. Madison T. Wright, et al. Exp Cell Res. ;399(1):112417-112417. PMC8128161, F2

The UPR is regulated by three signaling branches consisting of IRE1, ATF6, and PERK. Yeast lack the ATF6 pathway and only contain the most evolutionarily conserved IRE1 and PERK branches.

Possible Homo sapiens genes, matched automatically to the figure's text: ATF6, XBP1, EIF2A, ATF4
Possible Mus musculus genes, matched automatically to the figure's text: Atf6, Xbp1, Eif2a, Atf4
